LPAR4: pathway-derived functional interactions
Reactome functional interaction network. Organism: Homo sapiens.

- LPAR4 acts on [activation] GNAL, GNAS, RPS6KA5.
- LPAR4 is acted on by [catalysis, shared input] CYSLTR1, CYSLTR2.
- LPAR4 is functionally linked, without direction, to [same complex, shared input] GNA11, GNA14, GNA15, GNAQ, GNB1, GNG2.